Irx4 (MGI:MGI:1355275)
Organism: Mus musculus
Type: Gene Ontology causal activity model

Annotated activities:
- Irx4 acts causally upstream of or within regulation of transcription by RNA polymerase II [PMID 10625552]
- Irx4 acts causally upstream of or within heart development [PMID 11238910]
Other statements:
- Irx4 (part of transcription regulator complex) [PMID 10625552]